Reactions with no subsystem in Corynebacterium striatum (part 2 of 7)
Subsystem of iCstr1116FB23 (BioModels MODEL2304270004), a genome-scale metabolic model of Corynebacterium striatum. It holds 1079 reactions and 422 genes.

158. Phospholipase A1 (phosphatidylethanolamine, n-C12:0) (periplasm)
   H2O + Phosphatidylethanolamine (didodecanoyl, n-C12:0) => 2-Acyl-sn-glycero-3-phosphoethanolamine (n-C12:0) + Dodecanoate (n-C12:0) + H+  (default)
   MetaNetX MNXR102974

159. 2-Acyl-sn-glycero-3-phosphoethanolamine (n-C12:0) transporter via facilitated diffusion (periplasm)
   2-Acyl-sn-glycero-3-phosphoethanolamine (n-C12:0) (2agpe120_p) => 2-Acyl-sn-glycero-3-phosphoethanolamine (n-C12:0) (2agpe120_c)  (default)
   MetaNetX MNXR94750

160. Fatty-acid-CoA ligase (dodecanoate transport via vectoral Co-A coupling)
   ATP + CoA + Dodecanoate (n-C12:0) + H+ => AMP + Dodecanoyl-CoA (n-C12:0CoA) + H+ + Diphosphate  (default)
   Genes: I6I73_06180 or I6I73_06195
   MetaNetX MNXR99144

161. Fatty-acid-CoA thioesterase (dodecanoate), EC 3.1.2.2
   Dodecanoyl-CoA (n-C12:0CoA) + H2O => CoA + Dodecanoate (n-C12:0) + H+  (default)
   Genes: I6I73_00665
   MetaNetX MNXR99128

162. 2-acyl-glycerophospho-glycerol acyltransferase (n-C12:0)
   2-Acyl-sn-glycero-3-phosphoglycerol (n-C12:0) + ATP + Dodecanoate (n-C12:0) => AMP + Phosphatidylglycerol (didodecanoyl, n-C12:0) + Diphosphate  (default)
   MetaNetX MNXR94771

163. Phosphatidylglycerol transport via ABC system (n-C12:0, periplasm)
   ATP + H2O + Phosphatidylglycerol (didodecanoyl, n-C12:0) => ADP + H+ + Phosphatidylglycerol (didodecanoyl, n-C12:0) + Phosphate  (default)
   Genes: I6I73_08995 or I6I73_10950
   MetaNetX MNXR102516

164. Phospholipase A1 (phosphatidylglycerol, n-C12:0) (periplasm)
   H2O + Phosphatidylglycerol (didodecanoyl, n-C12:0) => 2-Acyl-sn-glycero-3-phosphoglycerol (n-C12:0) + Dodecanoate (n-C12:0) + H+  (default)
   MetaNetX MNXR102981

165. 2-Acyl-sn-glycero-3-phosphoglycerol (n-C12:0) transporter via facilitated diffusion (periplasm)
   2-Acyl-sn-glycero-3-phosphoglycerol (n-C12:0) (2agpg120_p) => 2-Acyl-sn-glycero-3-phosphoglycerol (n-C12:0) (2agpg120_c)  (default)
   MetaNetX MNXR94764

166. Fatty acid synthase  n C140, EC 2.3.1.85
   Dodecanoate (n-C12:0) + 3 H+ + Malonyl CoA + 2 NADPH => CO2 + CoA + H2O + 2 NADP+ + Tetradecanoate (n-C14:0)  (default)
   Genes: I6I73_09760 or I6I73_10170
   MetaNetX MNXR99390

167. 2-acyl-glycerophospho-glycerol acyltransferase (n-C14:0)
   2-Acyl-sn-glycero-3-phosphoglycerol (n-C14:0) + ATP + Tetradecanoate (n-C14:0) => AMP + Phosphatidylglycerol (ditetradecanoyl, n-C14:0) + Diphosphate  (default)
   MetaNetX MNXR94772

168. Phosphatidylglycerol transport via ABC system (n-C14:0, periplasm)
   ATP + H2O + Phosphatidylglycerol (ditetradecanoyl, n-C14:0) => ADP + H+ + Phosphatidylglycerol (ditetradecanoyl, n-C14:0) + Phosphate  (default)
   Genes: I6I73_08995 or I6I73_10950
   MetaNetX MNXR102517

169. Phospholipase A1 (phosphatidylglycerol, n-C14:0) (periplasm)
   H2O + Phosphatidylglycerol (ditetradecanoyl, n-C14:0) => 2-Acyl-sn-glycero-3-phosphoglycerol (n-C14:0) + H+ + Tetradecanoate (n-C14:0)  (default)
   MetaNetX MNXR102982

170. 2-Acyl-sn-glycero-3-phosphoglycerol (n-C14:0) transporter via facilitated diffusion (periplasm)
   2-Acyl-sn-glycero-3-phosphoglycerol (n-C14:0) (2agpg140_p) => 2-Acyl-sn-glycero-3-phosphoglycerol (n-C14:0) (2agpg140_c)  (default)
   MetaNetX MNXR94765

171. Fatty-acid-CoA ligase (tetradecanoate transport via vectoral Co-A coupling)
   ATP + CoA + H+ + Tetradecanoate (n-C14:0) => AMP + H+ + Diphosphate + Tetradecanoyl-CoA (n-C14:0CoA)  (default)
   Genes: I6I73_06180 or I6I73_06195
   MetaNetX MNXR99147

172. Fatty-acid-CoA thioesterase (tetradecanoate), EC 3.1.2.2
   H2O + Tetradecanoyl-CoA (n-C14:0CoA) => CoA + H+ + Tetradecanoate (n-C14:0)  (default)
   Genes: I6I73_09765 or I6I73_00665
   MetaNetX MNXR99129

173. Fatty acid  CoA ligase  tetradecanoate
   ATP + CoA + Tetradecanoate (n-C14:0) => AMP + Diphosphate + Tetradecanoyl-CoA (n-C14:0CoA)  (default)
   Genes: I6I73_06180
   MetaNetX MNXR99145

174. Fatty acid oxidation (tetradecanoate)
   ATP + 7 CoA + 6 FAD + 6 H2O + 6 NAD+ + Tetradecanoate (n-C14:0) => 7 Acetyl-CoA + AMP + 6 FADH2 + 18 H+ + 6 NADH + Diphosphate  (default)
   Genes: I6I73_03340 and I6I73_03375
   MetaNetX MNXR99245

175. Glucosamine-1-phosphate N-acetyltransferase, EC 2.3.1.157, 2.3.1.4
   Acetyl-CoA + D-Glucosamine 1-phosphate => N-Acetyl-D-glucosamine 1-phosphate + CoA + H+  (default)
   MetaNetX MNXR99841

176. Phosphoacetylglucosamine mutase, EC 5.4.2.3
   N-Acetyl-D-glucosamine 6-phosphate <=> N-Acetyl-D-glucosamine 1-phosphate  (default)
   Genes: I6I73_05380
   MetaNetX MNXR95250

177. UDP-N-acetylglucosamine diphosphorylase, EC 2.7.7.23
   N-Acetyl-D-glucosamine 1-phosphate + H+ + UTP => Diphosphate + UDP-N-acetyl-D-glucosamine  (default)
   Genes: I6I73_03245
   MetaNetX MNXR105033

178. UDP-N-acetylglucosamine-N-acetylmuramyl-(pentapeptide)pyrophosphoryl-undecaprenol N-acetylglucosamine transferase, EC 2.4.1.227
   Undecaprenyl-diphospho-N-acetylmuramoyl-L-alanyl-gamma-D-glutamyl-L-lysyl-D-alanyl-D-alanine + UDP-N-acetyl-D-glucosamine => H+ + Undecaprenyl-diphospho-N-acetylmuramoyl-(N-acetylglucosamine)-L-alanyl-gamma-D-glutamyl-L-lysyl-D-alanyl-D-alanine + UDP  (default)
   Genes: I6I73_11635
   Rhea 23192, 23193; KEGG R05662, R06173; MetaNetX MNXR105036

179. UDP-N-acetylglucosamine-N-acetylmuramyl-(pentapeptide)pyrophosphoryl-undecaprenol N-acetylglucosamine transferase
   Undecaprenyl-diphospho-N-acetylmuramoyl-L-alanyl-gamma-D-glutamyl-L-lysyl-D-alanyl-D-alanine + UDP-N-acetyl-D-glucosamine <=> Undecaprenyl-diphospho-N-acetylmuramoyl-(N-acetylglucosamine)-L-alanyl-gamma-D-glutamyl-L-lysyl-D-alanyl-D-alanine + UDP + H+  (default)

180. UDP-N-acetylglucosamine-N-acetylmuramyl-(pentapeptide)pyrophosphoryl-undecaprenol N-acetylglucosamine transferase, EC 2.4.1.227
   UDP-N-acetyl-D-glucosamine + Undecaprenyl-diphospho-N-acetylmuramoyl-L-alanyl-D-glutamyl-meso-2,6-diaminopimeloyl-D-alanyl-D-alanine => H+ + Undecaprenyl-diphospho-N-acetylmuramoyl-(N-acetylglucosamine)-L-ala-D-glu-meso-2,6-diaminopimeloyl-D-ala-D-ala + UDP  (default)
   Genes: I6I73_11635
   Rhea 31227, 31228; KEGG R05032, R06174; MetaNetX MNXR105037, MNXR139325

181. Murein polymerizing transglycosylase
   2 Undecaprenyl-diphospho-N-acetylmuramoyl-(N-acetylglucosamine)-L-ala-D-glu-meso-2,6-diaminopimeloyl-D-ala-D-ala => Two linked disacharide pentapeptide murein units (uncrosslinked, middle of chain) + 2 Undecaprenyl diphosphate  (default)
   Genes: I6I73_06645 or I6I73_07930 or (I6I73_06645 and I6I73_07930) or (I6I73_07930 and I6I73_11630) or (I6I73_06645 and I6I73_07930 and I6I73_11630)
   MetaNetX MNXR143249

182. Murein crosslinking transpeptidase 1A:(A2pm->D-ala) (periplasm)
   Two linked disacharide pentapeptide murein units (uncrosslinked, middle of chain) => D-Alanine + Two disacharide linked murein units, pentapeptide crosslinked tetrapeptide (A2pm->D-ala) (middle of chain)  (default)
   Genes: I6I73_06645 or I6I73_07655 or I6I73_12215
   MetaNetX MNXR101426

183. D-Alanine transport via diffusion (extracellular to periplasm)
   D-Alanine (ala__D_e) <=> D-Alanine (ala__D_p)  (default)
   MetaNetX MNXR95702

184. Murein D,D-endopeptidase (murein5px4p) (periplasm)
   H2O + Two disacharide linked murein units, pentapeptide crosslinked tetrapeptide (A2pm->D-ala) (middle of chain) => Two linked disacharide pentapeptide and tetrapeptide murein units (uncrosslinked, middle of chain)  (default)
   Genes: I6I73_01515 or I6I73_03710 or I6I73_11520
   MetaNetX MNXR101436

185. Murein D,D-carboxypeptidase (murein5p4p) (periplasm), EC 3.4.16.4
   H2O + Two linked disacharide pentapeptide and tetrapeptide murein units (uncrosslinked, middle of chain) => D-Alanine + Two linked disacharide tetrapeptide murein units (uncrosslinked, middle of chain)  (default)
   MetaNetX MNXR143208

186. Murein lytic transglycosylase (murein4p4p) (periplasm)
   Two linked disacharide tetrapeptide murein units (uncrosslinked, middle of chain) => 2 N-Acetyl-D-glucosamine(anhydrous)N-Acetylmuramyl-tetrapeptide  (default)
   Genes: I6I73_00835
   MetaNetX MNXR143245

187. N-Acetyl-D-glucosamine(anhydrous)N-Acetylmuramyl-tetrapeptide amidase (periplasm)
   N-Acetyl-D-glucosamine(anhydrous)N-Acetylmuramyl-tetrapeptide + H2O => L-alanine-D-glutamate-meso-2,6-diaminoheptanedioate-D-alanine + N-Acetyl-D-glucosamine(anhydrous)N-Acetylmuramic acid  (default)
   MetaNetX MNXR95546

188. Tetrapeptide L,D-carboxypeptidase (periplasm)
   L-alanine-D-glutamate-meso-2,6-diaminoheptanedioate-D-alanine + H2O => L-alanine-D-glutamate-meso-2,6-diaminoheptanedioate + D-Alanine  (default)
   Genes: I6I73_11520
   MetaNetX MNXR95049

189. Tripeptide (LalaDgluMdap) transport via ABC system (periplasm)
   L-alanine-D-glutamate-meso-2,6-diaminoheptanedioate + ATP + H2O => L-alanine-D-glutamate-meso-2,6-diaminoheptanedioate + ADP + H+ + Phosphate  (default)
   Genes: I6I73_06590 or I6I73_06595 or I6I73_10910 or (I6I73_06590 and I6I73_06570)
   MetaNetX MNXR94970

190. UDP-N-acetylmuramate:L-alanyl-gamma-D-glutamyl-meso-diaminopimelate ligase
   L-alanine-D-glutamate-meso-2,6-diaminoheptanedioate + ATP + UDP-N-acetylmuramate => ADP + H+ + Phosphate + UDP-N-acetylmuramoyl-L-alanyl-D-gamma-glutamyl-meso-2,6-diaminopimelate  (default)
   MetaNetX MNXR105115, MNXR143440

191. UDP-N-acetylmuramoyl-L-alanyl-D-glutamyl-meso-2,6-diaminopimeloyl-D-alanyl-D-alanine synthetase, EC 6.3.2.10
   D-Alanyl-D-alanine + ATP + UDP-N-acetylmuramoyl-L-alanyl-D-gamma-glutamyl-meso-2,6-diaminopimelate => ADP + H+ + Phosphate + UDP-N-acetylmuramoyl-L-alanyl-D-glutamyl-meso-2,6-diaminopimeloyl-D-alanyl-D-alanine  (default)
   Genes: I6I73_11615
   MetaNetX MNXR105094

192. Phospho-N-acetylmuramoyl-pentapeptide-transferase (meso-2,6-diaminopimelate), EC 2.7.8.13
   Undecaprenyl phosphate + UDP-N-acetylmuramoyl-L-alanyl-D-glutamyl-meso-2,6-diaminopimeloyl-D-alanyl-D-alanine => Undecaprenyl-diphospho-N-acetylmuramoyl-L-alanyl-D-glutamyl-meso-2,6-diaminopimeloyl-D-alanyl-D-alanine + UMP + H+  (default)
   Genes: I6I73_11620
   MetaNetX MNXR102373

193. Tetrapeptide (LalaDgluMdapDala) transport via ABC system (periplasm)
   L-alanine-D-glutamate-meso-2,6-diaminoheptanedioate-D-alanine + ATP + H2O => L-alanine-D-glutamate-meso-2,6-diaminoheptanedioate-D-alanine + ADP + H+ + Phosphate  (default)
   Genes: I6I73_06590 or I6I73_06595 or I6I73_10910 or (I6I73_06590 and I6I73_06570)
   MetaNetX MNXR95050

194. Tetrapeptide L,D-carboxypeptidase
   L-alanine-D-glutamate-meso-2,6-diaminoheptanedioate-D-alanine + H2O => L-alanine-D-glutamate-meso-2,6-diaminoheptanedioate + D-Alanine  (default)
   MetaNetX MNXR95049

195. D-Amino acid dehydrogenase, EC 1.4.99.1
   D-Alanine + FAD + H2O => FADH2 + Ammonium + Pyruvate + 2 H+  (default)
   Genes: I6I73_00325
   MetaNetX MNXR97073

196. Acetolactate synthase (step 2)
   2-(alpha-Hydroxyethyl)thiamine diphosphate + Pyruvate => (S)-2-Acetolactate + Thiamine diphosphate + H+  (default)
   Genes: I6I73_06965

197. PDC
   2-(alpha-Hydroxyethyl)thiamine diphosphate <=> Acetaldehyde + Thiamine diphosphate + H+  (default)
   Genes: I6I73_06965

198. Acetaldehyde reversible transport
   Acetaldehyde (acald_e) <=> Acetaldehyde (acald_c)  (default)
   Genes: none (spontaneous)
   MetaNetX MNXR95212

199. Acetolactate synthase
   2-(alpha-Hydroxyethyl)thiamine diphosphate + Pyruvate => (S)-2-Acetolactate + H+ + Thiamine diphosphate  (default)
   Genes: I6I73_04325

200. Pyruvate dehydrogenase (lipoamide), EC 1.2.4.1
   H+ + Lipoamide + Pyruvate => S-Acetyldihydrolipoamide + CO2  (default)
   Genes: (I6I73_11260 and I6I73_11445) or (I6I73_06365 and I6I73_11260 and I6I73_11445)
   MetaNetX MNXR102427

201. Pyruvate oxidase
   H2O + Pyruvate + Ubiquinone-8 => Acetate + CO2 + Ubiquinol-8  (default)
   Genes: I6I73_09685
   Rhea 29167, 29168; MetaNetX MNXR103067

202. Pyruvate decarboxylase, EC 4.1.1.1
   H+ + Pyruvate => Acetaldehyde + CO2  (default)
   Genes: I6I73_10830
   Rhea 45484, 45485; KEGG R00224; MetaNetX MNXR103379

203. GlcNAc-anhMurNAc transport via diffusion (extracellular to periplasm)
   N-Acetyl-D-glucosamine(anhydrous)N-Acetylmuramic acid (anhgm_e) <=> N-Acetyl-D-glucosamine(anhydrous)N-Acetylmuramic acid (anhgm_p)  (default)
   MetaNetX MNXR95839

204. Murein L,D-carboxypeptidase (murein5px4p) (periplasm), EC 3.4.17.13
   H2O + Two disacharide linked murein units, pentapeptide crosslinked tetrapeptide (A2pm->D-ala) (middle of chain) => D-Alanyl-D-alanine + Two disacharide linked murein units, tripeptide crosslinked tetrapeptide (A2pm->D-ala) (middle of chain)  (default)
   MetaNetX MNXR143237

205. D-alanyl-D-alanine (DalaDala) transport via ABC system (periplasm)
   D-Alanyl-D-alanine + ATP + H2O => ADP + D-Alanyl-D-alanine + H+ + Phosphate  (default)
   Genes: I6I73_10505 or (I6I73_06575 and I6I73_10925) or (I6I73_10915 and I6I73_10920) or (I6I73_10915 and I6I73_10920 and I6I73_10925)
   MetaNetX MNXR95677

206. D-alanine-D-alanine dipeptidase, EC 3.4.13.22
   D-Alanyl-D-alanine + H2O => 2 D-Alanine  (default)
   Genes: I6I73_04905
   Rhea 20661, 20662; KEGG R07651; MetaNetX MNXR95675

207. Murein D,D-endopeptidase (murein3px4p) (periplasm)
   H2O + Two disacharide linked murein units, tripeptide crosslinked tetrapeptide (A2pm->D-ala) (middle of chain) => Two linked disacharide tetrapeptide and tripeptide murein units (uncrosslinked, middle of chain)  (default)
   Genes: I6I73_01515 or I6I73_03710 or I6I73_11520
   MetaNetX MNXR101435

208. Murein lytic transglycosylase (murein4p3p) (periplasm)
   Two linked disacharide tetrapeptide and tripeptide murein units (uncrosslinked, middle of chain) => N-Acetyl-D-glucosamine(anhydrous)N-Acetylmuramyl-tripeptide + N-Acetyl-D-glucosamine(anhydrous)N-Acetylmuramyl-tetrapeptide  (default)
   Genes: I6I73_00835
   MetaNetX MNXR143246

209. GlcNAc-anhMurNAc tripeptide transport in via proton symport (periplasm)
   N-Acetyl-D-glucosamine(anhydrous)N-Acetylmuramyl-tripeptide (anhgm3p_p) + H+ (h_p) => N-Acetyl-D-glucosamine(anhydrous)N-Acetylmuramyl-tripeptide (anhgm3p_c) + H+ (h_c)  (default)
   MetaNetX MNXR95545

210. N-Acetyl-D-glucosamine(anhydrous)N-Acetylmuramyl-tripeptide beta -1,4-N-acetylglucosaminidase
   N-Acetyl-D-glucosamine(anhydrous)N-Acetylmuramyl-tripeptide + H2O => N-Acetyl-D-glucosamine + 1,6-anhydrous-N-Acetylmuramyl-tripeptide  (default)
   Genes: I6I73_08950
   MetaNetX MNXR95544

211. Anhydrous-N-Acetylmuramyl-tripeptide amidase
   1,6-anhydrous-N-Acetylmuramyl-tripeptide + H2O => L-alanine-D-glutamate-meso-2,6-diaminoheptanedioate + 1,6-anhydrous-N-Acetylmuramate  (default)
   MetaNetX MNXR95792

212. 1,6-anhydrous-N-Acetylmuramate kinase
   1,6-anhydrous-N-Acetylmuramate + ATP + H2O => N-acetylmuramate 6-phosphate + ADP + H+  (default)
   MetaNetX MNXR95840

213. Undecaprenyl-diphosphatase
   H2O + Undecaprenyl diphosphate => H+ + Phosphate + Undecaprenyl phosphate  (default)
   Genes: I6I73_01445
   Rhea 17069, 17070; MetaNetX MNXR105042

214. Hydroxymethylglutaryl CoA synthase, EC 2.3.3.10
   Acetoacetyl-CoA + Acetyl-CoA + H2O => CoA + H+ + Hydroxymethylglutaryl CoA  (default)
   MetaNetX MNXR100660

215. HMGL_2
   Hydroxymethylglutaryl CoA => Acetoacetate + Acetyl-CoA  (default)
   Genes: I6I73_08320 or I6I73_08330

216. Acetoacetate transport (transport mechanism unknown - evidence from biolog data)
   Acetoacetate (acac_e) <=> Acetoacetate (acac_c)  (default)

217. Acetyl-CoA:hexanoate-CoA transferase, EC 2.8.3.8
   Acetyl-CoA + Hexanoate (n-C6:0) => Acetate + Hexanoyl-CoA (n-C6:0CoA)  (default)
   MetaNetX MNXR100751

218. Fatty-acid-CoA thioesterase (hexanoate)
   H2O + Hexanoyl-CoA (n-C6:0CoA) => CoA + H+ + Hexanoate (n-C6:0)  (default)
   Genes: I6I73_00665
   MetaNetX MNXR99139

219. B-ketoacyl synthetase (octadecanoate), EC 2.3.1.41
   Acetyl-CoA + 23 H+ + 8 Malonyl CoA + 16 NADPH => 8 CO2 + 9 CoA + 7 H2O + 16 NADP+ + Octadecanoate (n-C18:0)  (default)
   Genes: I6I73_10625
   MetaNetX MNXR100911

220. 2-acyl-glycerophospho-glycerol acyltransferase (n-C18:0)
   2-Acyl-sn-glycero-3-phosphoglycerol (n-C18:0) + ATP + Octadecanoate (n-C18:0) => AMP + Phosphatidylglycerol (dioctadecanoyl, n-C18:0) + Diphosphate  (default)
   MetaNetX MNXR94776

221. Phosphatidylglycerol transport via ABC system (n-C18:0, periplasm)
   ATP + H2O + Phosphatidylglycerol (dioctadecanoyl, n-C18:0) => ADP + H+ + Phosphatidylglycerol (dioctadecanoyl, n-C18:0) + Phosphate  (default)
   Genes: I6I73_08995 or I6I73_10950
   MetaNetX MNXR102521

222. Phospholipase A1 (phosphatidylglycerol, n-C18:0) (periplasm)
   H2O + Phosphatidylglycerol (dioctadecanoyl, n-C18:0) => 2-Acyl-sn-glycero-3-phosphoglycerol (n-C18:0) + H+ + Octadecanoate (n-C18:0)  (default)
   MetaNetX MNXR102986

223. 2-Acyl-sn-glycero-3-phosphoglycerol (n-C18:0) transporter via facilitated diffusion (periplasm)
   2-Acyl-sn-glycero-3-phosphoglycerol (n-C18:0) (2agpg180_p) => 2-Acyl-sn-glycero-3-phosphoglycerol (n-C18:0) (2agpg180_c)  (default)
   MetaNetX MNXR94769

224. Fatty-acid-CoA ligase (octadecanoate transport via vectoral Co-A coupling)
   ATP + CoA + H+ + Octadecanoate (n-C18:0) => AMP + H+ + Diphosphate + Stearoyl-CoA (n-C18:0CoA)  (default)
   Genes: I6I73_06180 or I6I73_06195
   Rhea 51720, 51721; MetaNetX MNXR99167

225. Fatty acid oxidation (octadecanoate)
   ATP + 9 CoA + 8 FAD + 8 H2O + 8 NAD+ + Octadecanoate (n-C18:0) => 9 Acetyl-CoA + AMP + 8 FADH2 + 24 H+ + 8 NADH + Diphosphate  (default)
   Genes: I6I73_03340 and I6I73_03375
   MetaNetX MNXR99259

226. B-ketoacyl synthetase (n-C18:1)
   Acetyl-CoA + 22 H+ + 8 Malonyl CoA + 15 NADPH => 8 CO2 + 9 CoA + 7 H2O + 15 NADP+ + Octadecenoate (n-C18:1)  (default)
   Genes: I6I73_10625
   MetaNetX MNXR100915

227. 2-acyl-glycerophospho-glycerol acyltransferase (n-C18:1)
   2-Acyl-sn-glycero-3-phosphoglycerol (n-C18:1) + ATP + Octadecenoate (n-C18:1) => AMP + Phosphatidylglycerol (dioctadec-11-enoyl, n-C18:1) + Diphosphate  (default)
   MetaNetX MNXR94777

228. Phosphatidylglycerol transport via ABC system (n-C18:1, periplasm)
   ATP + H2O + Phosphatidylglycerol (dioctadec-11-enoyl, n-C18:1) => ADP + H+ + Phosphatidylglycerol (dioctadec-11-enoyl, n-C18:1) + Phosphate  (default)
   Genes: I6I73_08995 or I6I73_10950
   MetaNetX MNXR102524

229. Phospholipase A1 (phosphatidylglycerol, n-C18:1) (periplasm)
   H2O + Phosphatidylglycerol (dioctadec-11-enoyl, n-C18:1) => 2-Acyl-sn-glycero-3-phosphoglycerol (n-C18:1) + H+ + Octadecenoate (n-C18:1)  (default)
   MetaNetX MNXR102987

230. 2-Acyl-sn-glycero-3-phosphoglycerol (n-C18:1) transporter via facilitated diffusion (periplasm)
   2-Acyl-sn-glycero-3-phosphoglycerol (n-C18:1) (2agpg181_p) => 2-Acyl-sn-glycero-3-phosphoglycerol (n-C18:1) (2agpg181_c)  (default)
   MetaNetX MNXR94770

231. Fatty-acid-CoA ligase (octadecenoate transport via vectoral Co-A coupling)
   ATP + CoA + H+ + Octadecenoate (n-C18:1) => AMP + H+ + Octadecenoyl-CoA (n-C18:1CoA) + Diphosphate  (default)
   Genes: I6I73_06180 or I6I73_06195
   MetaNetX MNXR99173

232. 3-cis-2-trans-enoyl-CoA isomerase, EC 5.3.3.8
   Octadecenoyl-CoA (n-C18:1CoA) <=> Trans-Octadec-2-enoyl-CoA  (default)
   Genes: I6I73_08330
   MetaNetX MNXR96942

233. 3-hydroxyacyl-CoA dehydratase (3-hydroxyoctadecanoyl-CoA), EC 4.2.1.134, 4.2.1.17
   (S)-3-Hydroxyoctadecanoyl-CoA <=> H2O + Trans-Octadec-2-enoyl-CoA  (default)
   Genes: I6I73_08330 or I6I73_03365
   MetaNetX MNXR97893

234. Fatty-acid-CoA thioesterase (octadecenoate)
   H2O + Octadecenoyl-CoA (n-C18:1CoA) => CoA + H+ + Octadecenoate (n-C18:1)  (default)
   Genes: I6I73_00665
   MetaNetX MNXR99134

235. Fatty acid  CoA ligase  octadecenoate
   ATP + CoA + Octadecenoate (n-C18:1) => AMP + Octadecenoyl-CoA (n-C18:1CoA) + Diphosphate  (default)
   Genes: I6I73_06180
   MetaNetX MNXR99168

236. FAO10
   ATP + 9 CoA + 7 FAD + 8 H2O + 8 NAD+ + Octadecenoate (n-C18:1) => 9 Acetyl-CoA + AMP + 7 FADH2 + 22 H+ + 8 NADH + Diphosphate  (default)
   Genes: I6I73_03340 and I6I73_03375
   MetaNetX MNXR99246

237. B-ketoacyl synthetase (n-C14:0), EC 2.3.1.41
   Acetyl-CoA + 17 H+ + 6 Malonyl CoA + 12 NADPH => 6 CO2 + 7 CoA + 5 H2O + 12 NADP+ + Tetradecanoate (n-C14:0)  (default)
   Genes: I6I73_10625
   MetaNetX MNXR100917

238. Fatty acid synthase  n C160, EC 2.3.1.85
   3 H+ + Malonyl CoA + 2 NADPH + Tetradecanoate (n-C14:0) => CO2 + CoA + H2O + Hexadecanoate (n-C16:0) + 2 NADP+  (default)
   Genes: I6I73_09760 or I6I73_10170
   MetaNetX MNXR99396

239. Fatty acid oxidation (n-C16:0)
   ATP + 8 CoA + 7 FAD + 7 H2O + Hexadecanoate (n-C16:0) + 7 NAD+ => 8 Acetyl-CoA + AMP + 7 FADH2 + 21 H+ + 7 NADH + Diphosphate  (default)
   Genes: I6I73_03340 and I6I73_03375
   MetaNetX MNXR99257

240. B-ketoacyl synthetase (n-C16:1)
   Acetyl-CoA + 19 H+ + 7 Malonyl CoA + 13 NADPH => 7 CO2 + 8 CoA + 6 H2O + Hexadecenoate (n-C16:1) + 13 NADP+  (default)
   Genes: I6I73_10625
   MetaNetX MNXR100923

241. 2-acyl-glycerophospho-ethanolamine acyltransferase (n-C16:1)
   2-Acyl-sn-glycero-3-phosphoethanolamine (n-C16:1) + ATP + Hexadecenoate (n-C16:1) => AMP + Phosphatidylethanolamine (dihexadec-9enoyl, n-C16:1) + Diphosphate  (default)
   MetaNetX MNXR94761

242. Phosphatidylethanolamine transport via ABC system (n-C16:1, periplasm)
   ATP + H2O + Phosphatidylethanolamine (dihexadec-9enoyl, n-C16:1) => ADP + H+ + Phosphatidylethanolamine (dihexadec-9enoyl, n-C16:1) + Phosphate  (default)
   Genes: I6I73_08995 or I6I73_10950
   MetaNetX MNXR102445

243. Phospholipase A1 (phosphatidylethanolamine, n-C16:1) (periplasm)
   H2O + Phosphatidylethanolamine (dihexadec-9enoyl, n-C16:1) => 2-Acyl-sn-glycero-3-phosphoethanolamine (n-C16:1) + H+ + Hexadecenoate (n-C16:1)  (default)
   MetaNetX MNXR102978

244. 2-Acyl-sn-glycero-3-phosphoethanolamine (n-C16:1) transporter via facilitated diffusion (periplasm)
   2-Acyl-sn-glycero-3-phosphoethanolamine (n-C16:1) (2agpe161_p) => 2-Acyl-sn-glycero-3-phosphoethanolamine (n-C16:1) (2agpe161_c)  (default)
   MetaNetX MNXR94754

245. Fatty-acid-CoA ligase (hexadecenoate transport via vectoral Co-A coupling)
   ATP + CoA + H+ + Hexadecenoate (n-C16:1) => AMP + H+ + Hexadecenoyl-CoA (n-C16:1CoA) + Diphosphate  (default)
   Genes: I6I73_06180 or I6I73_06195
   MetaNetX MNXR99158

246. Acyl CoA dehydrogenase  cis hexadec 9 enoyl CoA
   FAD + Hexadecenoyl-CoA (n-C16:1CoA) <=> FADH2 + (E)-hexadec-2-enoyl-CoA + 2 H+  (default)

247. 3 hydroxyacyl CoA dehydratase  3 hydroxy  9Z  hexadecenyl CoA
   S 3 hydroxy 9Z hexadecenyl CoA <=> H2O + (E)-hexadec-2-enoyl-CoA  (default)
   Genes: I6I73_03365

248. 3-cis-2-trans-enoyl-CoA isomerase, EC 5.3.3.8
   Hexadecenoyl-CoA (n-C16:1CoA) <=> Trans-Hexadec-2-enoyl-CoA  (default)
   Genes: I6I73_08330
   MetaNetX MNXR96941

249. Fatty-acid-CoA thioesterase (hexadecenoate)
   H2O + Hexadecenoyl-CoA (n-C16:1CoA) => CoA + H+ + Hexadecenoate (n-C16:1)  (default)
   Genes: I6I73_09765 or I6I73_00665
   MetaNetX MNXR99132

250. 2-acyl-glycerophospho-glycerol acyltransferase (n-C16:1)
   2-Acyl-sn-glycero-3-phosphoglycerol (n-C16:1) + ATP + Hexadecenoate (n-C16:1) => AMP + Phosphatidylglycerol (dihexadec-9-enoyl, n-C16:1) + Diphosphate  (default)
   MetaNetX MNXR94775

251. Phosphatidylglycerol transport via ABC system (n-C16:1, periplasm)
   ATP + H2O + Phosphatidylglycerol (dihexadec-9-enoyl, n-C16:1) => ADP + H+ + Phosphatidylglycerol (dihexadec-9-enoyl, n-C16:1) + Phosphate  (default)
   Genes: I6I73_08995 or I6I73_10950
   MetaNetX MNXR102520

252. Phospholipase A1 (phosphatidylglycerol, n-C16:1) (periplasm)
   H2O + Phosphatidylglycerol (dihexadec-9-enoyl, n-C16:1) => 2-Acyl-sn-glycero-3-phosphoglycerol (n-C16:1) + H+ + Hexadecenoate (n-C16:1)  (default)
   MetaNetX MNXR102985

253. 2-Acyl-sn-glycero-3-phosphoglycerol (n-C16:1) transporter via facilitated diffusion (periplasm)
   2-Acyl-sn-glycero-3-phosphoglycerol (n-C16:1) (2agpg161_p) => 2-Acyl-sn-glycero-3-phosphoglycerol (n-C16:1) (2agpg161_c)  (default)
   MetaNetX MNXR94768

254. Fatty acid  CoA ligase  hexadecenoate
   ATP + CoA + Hexadecenoate (n-C16:1) => AMP + Hexadecenoyl-CoA (n-C16:1CoA) + Diphosphate  (default)
   Genes: I6I73_06180
   MetaNetX MNXR99156

255. FAO11
   ATP + 8 CoA + 6 FAD + 7 H2O + Hexadecenoate (n-C16:1) + 7 NAD+ => 8 Acetyl-CoA + AMP + 6 FADH2 + 19 H+ + 7 NADH + Diphosphate  (default)
   Genes: I6I73_03340 and I6I73_03375
   MetaNetX MNXR99247

256. B-ketoacyl synthetase (palmitate, n-C16:0), EC 2.3.1.41, 2.3.1.85
   Acetyl-CoA + 20 H+ + 7 Malonyl CoA + 14 NADPH => 7 CO2 + 8 CoA + 6 H2O + Hexadecanoate (n-C16:0) + 14 NADP+  (default)
   Genes: I6I73_10625
   MetaNetX MNXR100924

257. Fatty acid synthase  n C180, EC 2.3.1.85
   3 H+ + Hexadecanoate (n-C16:0) + Malonyl CoA + 2 NADPH => CO2 + CoA + H2O + 2 NADP+ + Octadecanoate (n-C18:0)  (default)
   Genes: I6I73_09760 or I6I73_10170
   MetaNetX MNXR99402

258. Fatty acid synthase  n C181
   4 H+ + Hexadecanoate (n-C16:0) + Malonyl CoA + 3 NADPH + O2 => CO2 + CoA + 3 H2O + 3 NADP+ + Octadecenoate (n-C18:1)  (default)
   Genes: I6I73_10170
   MetaNetX MNXR99406

259. Mycothiol synthase
   Acetyl-CoA + Cys-1D-myo-inositol 2-deoxy-D-glucopyranoside => CoA + Mycothiol (reduced) + H+  (default)
   Genes: I6I73_09815
   MetaNetX MNXR101740

260. BMNMSHS
   Bimane + Mycothiol (reduced) => Bimane conjugated mycothiol (mtb) + 2 H+  (default)
   MetaNetX MNXR96312

261. MSHAMID
   Bimane conjugated mycothiol (mtb) + H2O => Acetyl-cystine-bimane + 1D-myo-inositol 2-deoxy-D-glucopyranoside  (default)
   Genes: I6I73_03110
   MetaNetX MNXR101738

262. ACYSBMNt
   Acetyl-cystine-bimane (acysbmn_c) <=> Acetyl-cystine-bimane (acysbmn_e)  (default)
   MetaNetX MNXR95428

263. Cys-1D-myo-inositol 2-deoxy-D-glucopyranoside synthase
   ATP + L-Cysteine + 1D-myo-inositol 2-deoxy-D-glucopyranoside => AMP + Cys-1D-myo-inositol 2-deoxy-D-glucopyranoside + H+ + Diphosphate  (default)
   Genes: I6I73_01440
   MetaNetX MNXR96721

264. MYCTR
   2 Mycothiol (reduced) + NADP+ <=> H+ + Mycothiol (oxidized - dimer) + NADPH  (default)
   Genes: I6I73_12225
   MetaNetX MNXR101792

265. MYCTR2
   Oxidized glutathione + 2 Mycothiol (reduced) => 2 Reduced glutathione + Mycothiol (oxidized - dimer)  (default)
   Genes: I6I73_12225
   MetaNetX MNXR101793

266. GLYCS_I
   Reduced glutathione + Methylglyoxal => (R)-S-Lactoylglutathione  (default)
   Genes: I6I73_06400 or I6I73_00740

267. GLYCS_II
   H2O + (R)-S-Lactoylglutathione => Reduced glutathione + H+ + L-Lactate  (default)
   Genes: I6I73_07110

268. Glutaredoxin reductase, EC 1.8.4.2
   Glutaredoxin (oxidized) + 2 Reduced glutathione => Glutaredoxin (reduced) + Oxidized glutathione  (default)
   MetaNetX MNXR100431

269. Ribonucleoside-diphosphate reductase (ADP) (glutaredoxin)
   ADP + Glutaredoxin (reduced) => DADP + Glutaredoxin (oxidized) + H2O  (default)
   Genes: I6I73_10590 or (I6I73_10010 and I6I73_10020) or (I6I73_10010 and I6I73_10590) or (I6I73_10590 and I6I73_10595)
   MetaNetX MNXR104061

270. Guanylate kinase  GMPdATP, EC 2.7.4.8
   DATP + GMP <=> DADP + GDP  (default)
   MetaNetX MNXR100145

271. Ribonucleoside-diphosphate reductase (GDP) (glutaredoxin)
   GDP + Glutaredoxin (reduced) => DGDP + Glutaredoxin (oxidized) + H2O  (default)
   Genes: I6I73_10590 or (I6I73_10010 and I6I73_10020) or (I6I73_10010 and I6I73_10590) or (I6I73_10590 and I6I73_10595)
   MetaNetX MNXR104063

272. Ribonucleoside-diphosphate reductase (CDP) (glutaredoxin)
   CDP + Glutaredoxin (reduced) => DCDP + Glutaredoxin (oxidized) + H2O  (default)
   Genes: I6I73_10590 or (I6I73_10010 and I6I73_10020) or (I6I73_10010 and I6I73_10590) or (I6I73_10590 and I6I73_10595)
   MetaNetX MNXR104065

273. Ribonucleoside-diphosphate reductase (UDP) (glutaredoxin)
   Glutaredoxin (reduced) + UDP => DUDP + Glutaredoxin (oxidized) + H2O  (default)
   Genes: I6I73_10590 or (I6I73_10010 and I6I73_10020) or (I6I73_10010 and I6I73_10590) or (I6I73_10590 and I6I73_10595)
   MetaNetX MNXR104067

274. Glutathione export via ABC system (cytoplasm to periplasm)
   ATP + Reduced glutathione + H2O => ADP + Reduced glutathione + H+ + Phosphate  (default)
   Genes: I6I73_07560 or I6I73_01175
   Rhea 29787, 29788; MetaNetX MNXR100447

275. Reduced glutathione via ABC system (periplasm)
   ATP + Reduced glutathione + H2O => ADP + Reduced glutathione + H+ + Phosphate  (default)
   Genes: (I6I73_06595 and I6I73_10915 and I6I73_10920) or (I6I73_06570 and I6I73_06595 and I6I73_10915 and I6I73_10920)
   Rhea 29787, 29788; MetaNetX MNXR100448

276. LACLt2
   L-Lactate (lac__L_e) <=> L-Lactate (lac__L_c)  (default)
   Genes: I6I73_02500

277. L LACD
   2 Ferricytochrome c C42H52FeN8O6S2 + L-Lactate => 2 Ferrocytochrome c C42H53FeN8O6S2 + Pyruvate + 26 H+  (default)
   Genes: I6I73_03740
   MetaNetX MNXR101095

278. CYO1b
   2 Ferrocytochrome c C42H53FeN8O6S2 + 0.5 O2 + 26 H+ => 2 Ferricytochrome c C42H52FeN8O6S2 + H2O  (default)
   Genes: I6I73_10025 and I6I73_11485 and I6I73_11495 and I6I73_01640
   MetaNetX MNXR96966